Glycerophospholipid metabolism in Pediococcus pentosaceus (strain ATCC 25745 / CCUG 21536 / LMG 10740 / 183-1w)

Class: Membrane lipid metabolism

Member: Glycerol-3-phosphate dehydrogenase [NAD(P)+], gene gpsA (PEPE_0443), UniProt Q03GY3, EC 1.1.1.94
  dihydroxyacetone phosphate + NADH + H(+) => sn-glycerol 3-phosphate + NAD(+) [RHEA:11092]
  dihydroxyacetone phosphate + NADPH + H(+) => sn-glycerol 3-phosphate + NADP(+) [RHEA:11096]
  Location: Cytoplasm
  Function: Catalyzes the reduction of the glycolytic intermediate dihydroxyacetone phosphate (DHAP) to sn-glycerol 3-phosphate (G3P), the key precursor for phospholipid synthesis.
  Evidence for the pathway: by sequence model
